NOD1 (nucleotide-binding oligomerization domain containing 1)
Signalling relations curated in SPIKE. Organism: Homo sapiens.

- Member of: NOD1-RIPK2 (complex)
- Interacts with: CASP2 (IP) [PMID 16189514]; RIPK2 (IP) [PMID 10329646, 16189514]; CASP9 (IP) [PMID 10329646, 16189514]; HSP90AA1 (IP) [PMID 16083881]; MAGED1 (Y2H) [PMID 17145710, 17353931]; HSPA1B (IP) [PMID 16083881]